tpp1 (ZFIN:ZDB-GENE-030131-6654)
GO-CAM causal activity model. Organism: Danio rerio.

Annotated activities:
- tpp1 acts causally upstream of or within locomotory behavior [mutant phenotype: PMID 23587805]
- tpp1 acts causally upstream of or within neurogenesis [mutant phenotype: PMID 23587805]
- tpp1 acts causally upstream of or within central nervous system development [mutant phenotype: PMID 23587805]
- tpp1 has tripeptidyl-peptidase activity [sequence similarity: PMID 14609438]